Regulon: Rex regulon
Organism: Thermotoga neapolitana DSM 4359
Source: RegPrecise 3
Regulator type: Transcription factor
Regulation mode: repressor
Size: 32 genes in 11 operons
Method: comparative genomics reconstruction; positions are relative to the first gene's start codon
Biological process: Energy metabolism
Effector: NADH
Regulator family: Rex
Regulator locus tag: CTN_0518
Regulog: Rex - Thermotogales

Regulated operons:
- TM1420-TM1421-TM1423-hydC-hydB-hydA-rex1. Site: TaGTGAAAAaTaTaACgt at -51 (score 5). Genes: TM1420 (CTN_1072): Fe-hydrogenase, thioredoxin subunit, 2Fe-2S cluster binding protein; TM1421 (CTN_1071): Fe-hydrogenase, 2Fe-2S iron-sulfur cluster binding protein; TM1423 (CTN_1070): predicted protein serine/threonine phosphatase; hydC (CTN_1069): Fe-hydrogenase, gamma subunit, FeS cluster containing; hydB (CTN_1068): Fe-hydrogenase, beta subunit, FeS cluster, FMN, NAD(P)H dehydrogenase activity; hydA (CTN_1067): Fe-hydrogenase, alpha subunit, FeS cluster, hydrogenase activity; rex1 (CTN_1066): Redox sensitive transcriptional regulator paralog, Rex family.
- gldA. Site: TTGTGAAATACGTAACAT at -30 (score 4.1). Genes: gldA (CTN_0247): Glycerol dehydrogenase (EC 1.1.1.6).
- sat-hpr. Site: TAGTTAAAAAAATAACAA at -47 (score 5.1). Genes: sat (CTN_1191): Serine aminotransferase (EC 2.6.5.1); hpr (CTN_1190): Hydroxypyruvate reductase (EC 1.1.1.81).
- TM0983-TM0982-TM0981-TM0980-TM0979. Site: TTGAGATTTTTTTCACAA at -32 (score 5.1). Genes: TM0983 (CTN_1595): conserved hypothetical protein, SirA family; TM0982 (CTN_1596): protein of unknown function DUF395 YeeE/YedE; TM0981 (CTN_1597): DsrE family protein; TM0980 (CTN_1598): uncharacterized protein involved in the oxidation of intracellular sulfur-like protein; TM0979 (CTN_1599): DsrH family protein.
- cas6-csx1-cas10. Site: aTGatAAAATTaTCACAA at 117 (score 4.9). Genes: cas6 (CTN_0700): CRISPR/Cas system-associated RAMP superfamily protein Cas6; csx1 (CTN_0701): CRISPR/Cas system-associated protein Csx1; cas10 (CTN_0702): CRISPR/Cas system-associated protein Cas10.
- noxE. Site: TTGTGAAATCTTTCTCTT at -34 (score 4.6). Genes: noxE (CTN_0317): NADH oxidase (EC 1.6.99.3).
- hycD. Site: TTGAGAATTTTATCACAA at 0 (score 5.1). Genes: hycD (CTN_0485): NAD-reducing Fe-hydrogenase, subunit HycD (EC 1.12.7.2).
- dnaX-TM0687-gap-pgk-tpi. Site: TAGTTATTTTTTTCACGA at -103 (score 5.1). Genes: dnaX (CTN_1900): DNA polymerase III subunits gamma and tau; TM0687 (CTN_1899): conserved probable DNA binding protein, similar to YbaB family; gap (CTN_1898): NAD-dependent glyceraldehyde-3-phosphate dehydrogenase (EC 1.2.1.12); pgk (CTN_1897): Phosphoglycerate kinase (EC 2.7.2.3); tpi (CTN_1896): Triosephosphate isomerase (EC 5.3.1.1).
- hycA-hycB-hycC-TM0009. Sites: ATGTGAAAAAAATATCAG at -61 (score 4.3); TTGTGAAAAAATTCTCGA at -36 (score 5.2). Genes: hycA (CTN_0686): NAD-reducing Fe-hydrogenase, subunit HycA (EC 1.12.7.2); hycB (CTN_0687): NAD-reducing Fe-hydrogenase, subunit HycB (EC 1.12.7.2); hycC (CTN_0688): NAD-reducing Fe-hydrogenase, subunit HycC (EC 1.12.7.2); TM0009 (CTN_0689): rubrerythrin.
- hycE-hycF. Site: TTGTGAAATTTTTGACGA at 8 (score 5.3). Genes: hycE (CTN_0459): NAD-reducing Fe-hydrogenase, subunit HycE (EC 1.12.7.2); hycF (CTN_0458): NAD-reducing Fe-hydrogenase, subunit HycF (EC 1.12.7.2).
- TM0179. Site: TTGTTATAATGATATCAA at -30 (score 4.4). Genes: TM0179 (CTN_0508): hypothetical protein.
